Reaction: H(+) (MNXM1) [side 1] + ADP (MNXM40333) [side 1] + lathosterol (MNXM810) [side 2] + phosphate (MNXM9) [side 1] = ATP (MNXM3) [side 1] + lathosterol (MNXM810) [side 1] + H2O (WATER) [side 1]
Mass and charge balanced. Transport between compartments.

The same reaction in each source database:
- BiGG: ADP C10H12N5O10P2 [cytosol] + H+ [cytosol] + Phosphate [cytosol] + 5alpha-Cholest-7-en-3beta-ol [extracellular] = ATP C10H12N5O13P3 [cytosol] + H2O H2O [cytosol] + 5alpha-Cholest-7-en-3beta-ol [cytosol]
- VMH: Water [cytosol] + ATP [cytosol] + 5alpha-cholest-7-en-3beta-ol [cytosol] => h [cytosol] + ADP [cytosol] + hydrogenphosphate [cytosol] + 5alpha-cholest-7-en-3beta-ol [extracellular]

Names: Transport of Lathosterol, Energy Dependant

Source identifiers: BiGG LTHSTRLABCt, VMH LTHSTRLABCt
MetaNetX MNXR159475
